RMA1 (RING membrane-anchor 1)
Arabidopsis thaliana, UbiBrowser, known E3 ligase substrates

E3 family: RING

Substrates (1):
- PIP2-1: PMID 22199232
